Reaction: H(+) (MNXM1) + iron(III)-[diglucosyl-(2,3-dihydroxybenzoylserine)2] complex (MNXM819164) + H2O (WATER) = Fe(III)-[N-(C-5-[deoxy-beta-D-glucosyl]-2,3-dihydroxybenzoyl)-L-serine] (MNXM747349) + N-(C-5-[deoxy-beta-D-glucosyl]-2,3-dihydroxybenzoyl)-L-serine (MNXM747350)
Mass and charge balanced.
Compounds:
- H(+) (MNXM1; mnx:PROTON), H, charge 1, SMILES [H+]
- iron(III)-[diglucosyl-(2,3-dihydroxybenzoylserine)2] complex (MNXM819164; metacycM:CPD-21585), C32H35FeN2O21, charge -2, SMILES O=C1N[C@@H](CO)C(=O)OC[C@H](C(=O)[O-])NC(=O)C2=C3O[Fe-]4(OC3=CC([C@@H]3O[C@H](CO)[C@@H](O)[C@H](O)[C@H]3O)=C2)OC2=C(O4)C1=CC([C@@H]1O[C@H](CO)[C@@H](O)[C@H](O)[C@H]1O)=C2
- H2O (WATER; mnx:WATER), H2O, charge 0, SMILES [H]O[H]
- Fe(III)-[N-(C-5-[deoxy-beta-D-glucosyl]-2,3-dihydroxybenzoyl)-L-serine] (MNXM747349; chebi:143777), C16H18FeNO11, charge 0, SMILES O=C(N[C@@H](CO)C(=O)[O-])C1=C2O[Fe+]OC2=CC([C@@H]2O[C@H](CO)[C@@H](O)[C@H](O)[C@H]2O)=C1
- N-(C-5-[deoxy-beta-D-glucosyl]-2,3-dihydroxybenzoyl)-L-serine (MNXM747350; chebi:143778), C16H20NO11, charge -1, SMILES O=C(N[C@@H](CO)C(=O)[O-])C1=C(O)C(O)=CC([C@@H]2O[C@H](CO)[C@@H](O)[C@H](O)[C@H]2O)=C1

The same reaction in each source database:
- MetaCyc: iron(III)-[diglucosyl-(2,3-dihydroxybenzoylserine)2] complex + H2O + H+ => iron(III)-[salmochelin SX] complex + salmochelin SX

Names: iron(III) salmochelin esterase
EC numbers: 3.1.1.109 (iron(III) salmochelin esterase)
Source identifiers: MetaCyc RXN-20012
MetaNetX MNXR164546
